Reaction: PMF (MNXM01) [side 1] + CO2 (MNXM13) [side 1] + methymenaquinol 7 (MNXM1843) [side 2] = PMF (MNXM01) [side 2] + methylmenaquinone 7 (MNXM1755) [side 2] + formate (MNXM39) [side 1]
Not balanced or not checked. Transport between compartments.

The same reaction in each source database:
- ModelSEED: Formate [inside] + 2 H+ [outside] + methylmenaquinone 7 [outside] = CO2 [inside] + H+ [inside] + methymenaquinol 7 [outside]

Names: F or mate Dehydrogenase (methylmenaquinone-7: 1 protons); FDH10; Formate Dehydrogenase (methylmenaquinone-7: 1 protons); formate dehydrogenase (cytochrome)
EC numbers: 1.2.2.1 (formate dehydrogenase (cytochrome))
Source identifiers: ModelSEED rxn13700
MetaNetX MNXR137654
